Pathway figure: Nano-enabled cellular engineering for bioelectric studies
Paper: Nano-enabled cellular engineering for bioelectric studies. Jiuyun Shi, et al. Nano Res. ;13(5):1214-1227. PMC8294124, F7

Caption: Microbial modulation. (a) Schematic diagram shows the electron transfer and total pathway of semiconductor-engineered microbial system for artificial photosynthesis. Dashed line indicates the reducing equivalents are generated outside the cell. Solid line indicates reducing equivalents generated by direct electron transport to the cell. (b) Schematic diagram of the engineered microbial system illustrates how InP nanoparticles assist the generation of NADPH and synthesis of shikimic acid. Panel (a) is reproduced with permission from Ref. [], © AAAS 2016. Panel (b) is reproduced with permission from Ref. [], © AAAS 2018.
